CCDC170 (Homo sapiens): relations recorded in Comparative Toxicogenomics Database

CCDC170 is affected by 17beta-estradiol [PMID 20106945]; 8-Br-cAMP [PMID 22079614]; N-Nitrosopyrrolidine [PMID 32234424]; O-methyleugenol [PMID 32234424]; S-(1,2-dichlorovinyl)-L-cysteine [PMID 35811015]; aflatoxin B1 [PMID 20106945, 22100608]; benzo[a]pyrene [PMID 20106945, 27901495, 32234424]; butanal [PMID 26079696]; cadmium atom [PMID 24376830]; cyclosporin A [PMID 20106945]; hydroquinone O-beta-D-glucopyranoside [PMID 17103032]; lipopolysaccharide [PMID 35811015]; paracetamol [PMID 29067470]; sodium arsenite [PMID 25879800, 29301061]; urethane [PMID 28818685].